Pathway: 3-deoxy-D-manno-octulosonate biosynthesis
Organism: Rickettsia rickettsii (strain Sheila Smith)

Class: Carbohydrate biosynthesis

Sub-pathway: 3-deoxy-D-manno-octulosonate from D-ribulose 5-phosphate
Step 2 of 3: 2-dehydro-3-deoxyphosphooctonate aldolase, gene kdsA (A1G_00560), UniProt A8GQM3, EC 2.5.1.55
  D-arabinose 5-phosphate + phosphoenolpyruvate + H2O = 3-deoxy-alpha-D-manno-2-octulosonate-8-phosphate + phosphate [RHEA:14053]
  Location: Cytoplasm
  Evidence for the pathway: by sequence model
